Reaction: 2 NADH (MNXM10) + dibenzothiophene 5,5-dioxide (MNXM11362) + H(+) (MNXM1) + O2 (MNXM735438) = 2'-hydroxybiphenyl-2-sulfinate (MNXM3798) + 2 NAD(+) (MNXM8) + H2O (WATER)
Mass and charge balanced.
Compounds:
- NADH (MNXM10; chebi:57945), C21H27N7O14P2, charge -2, SMILES NC(=O)C1=CN([C@@H]2O[C@H](COP(=O)([O-])OP(=O)([O-])OC[C@H]3O[C@@H](N4C=NC5=C4N=CN=C5N)[C@H](O)[C@@H]3O)[C@@H](O)[C@H]2O)C=CC1
- dibenzothiophene 5,5-dioxide (MNXM11362; chebi:90356), C12H8O2S, charge 0, SMILES O=S1(=O)C2=CC=CC=C2C2=CC=CC=C21
- H(+) (MNXM1; mnx:PROTON), H, charge 1, SMILES [H+]
- O2 (MNXM735438; chebi:15379), O2, charge 0, SMILES O=O
- 2'-hydroxybiphenyl-2-sulfinate (MNXM3798; chebi:18218), C12H9O3S, charge -1, SMILES O=S([O-])C1=CC=CC=C1C1=CC=CC=C1O
- NAD(+) (MNXM8; chebi:57540), C21H26N7O14P2, charge -1, SMILES NC(=O)C1=CC=C[N+]([C@@H]2O[C@H](COP(=O)([O-])OP(=O)([O-])OC[C@H]3O[C@@H](N4C=NC5=C4N=CN=C5N)[C@H](O)[C@@H]3O)[C@@H](O)[C@H]2O)=C1
- H2O (WATER; mnx:WATER), H2O, charge 0, SMILES [H]O[H]

The same reaction in each source database:
- ModelSEED: 2 NADH + O2 + H+ + DBTO2 = H2O + 2 NAD + 2'-Hydroxybiphenyl-2-sulfinate

Names: RXN-623.c
EC numbers: 1.14.13.-
Source identifiers: ModelSEED rxn24138
MetaNetX MNXR176904
